MNXR153828: Transport of 17Alpha-Hydroxypregnenolone, Extracellular

Reaction: H(+) [side 1] + ADP [side 1] + 17alpha-hydroxypregnenolone [side 2] + phosphate [side 1] = ATP [side 1] + 17alpha-hydroxypregnenolone [side 1] + H2O [side 1]
Mass and charge balanced. Transport between compartments.

The same reaction in each source database:
- BiGG 17AHPRGNLONEte (Transport of 17Alpha-Hydroxypregnenolone, Extracellular): ADP C10H12N5O10P2 [cytosol] + H+ [cytosol] + Phosphate [cytosol] + 17alpha-Hydroxypregnenolone [extracellular] = ATP C10H12N5O13P3 [cytosol] + H2O H2O [cytosol] + 17alpha-Hydroxypregnenolone [cytosol]
- VMH 17AHPRGNLONEte: Water [cytosol] + ATP [cytosol] + 17alpha-hydroxypregnenolone [cytosol] => h [cytosol] + ADP [cytosol] + hydrogenphosphate [cytosol] + 17alpha-hydroxypregnenolone [extracellular]
